A biosynthetic gene cluster
Organism: Nocardiopsis sp. (NCBI taxon 310350)
Biosynthetic class: PKS
Locus: MT633092.1, positions 1-26000. Evidence linking the locus to the compound: Knock-out studies
Annotation: completeness unknown, quality questionable.

Genes, in cluster order
- QOP59266.1: hypothetical protein
- QOP59267.1: hypothetical protein
- QOP59268.1: FAD-binding monooxygenase. predicted role: biosynthetic, additional
- QOP59269.1: polyketide synthesis cyclase. predicted role: biosynthetic, additional
- QOP59270.1: beta-ketoacyl-ACP synthase. predicted role: biosynthetic; domain order PKS_KS(Iterative-KS)
- QOP59271.1: ketosynthase chain-length factor. predicted role: biosynthetic; domain order PKS_KS(Iterative-KS)
- QOP59272.1: acyl carrier protein. predicted role: biosynthetic, additional; domain order PP-binding
- QOP59273.1: keto-reductase. predicted role: biosynthetic, additional; domain order PKS_KR
- QOP59274.1: cyclase/dehydrase. predicted role: biosynthetic, additional; domain order Polyketide_cyc2 - Polyketide_cyc
- QOP59275.1: oxidoreductase. predicted role: biosynthetic, additional
- QOP59276.1: methylmalonyl-CoA carboxyltransferase alpha. predicted role: biosynthetic, additional
- QOP59277.1: 3-oxoacyl-ACP synthase. predicted role: biosynthetic; domains ksIII
- QOP59278.1: malonyl CoA-acyl carrier protein transacylase. predicted role: biosynthetic, additional; domain order PKS_AT
- QOP59279.1: MarR family transcriptional regulator. predicted role: regulatory
- QOP59280.1: SARP family transcriptional regulator. predicted role: regulatory
- QOP59281.1: FAD-binding oxygenase. predicted role: biosynthetic, additional
- QOP59282.1: NmrA-family oxidoreductase. predicted role: other
- QOP59283.1: halogenase. predicted role: biosynthetic, additional; domains Trp_halogenase
- QOP59284.1: transporter. predicted role: transport
- QOP59285.1: GntR family transcriptional regulator. predicted role: regulatory
- QOP59286.1: hypothetical protein
- QOP59287.1: hypothetical protein

References: PMID 30417139, doi:10.1016/j.synbio.2018.10.008

This cluster makes nocardiopsistin A, nocardiopsistin B, nocardiopsistin C (MIBiG BGC0002504).

Compounds
- nocardiopsistin A: SMILES CC(C)C1=CC(=O)C2=C3C(=O)C4=C(C(O)=CC=C4)C(=O)C3=C(O)C=C2C1=O; database ids npatlas:NPA030616
- nocardiopsistin B: SMILES CC(C)C1(O)CC(=O)C2=C3C(=O)C4=C(C(=O)C3=C(O)C=C2C1=O)C(O)=CC=C4; database ids npatlas:NPA030617
- nocardiopsistin C: SMILES CC(C)C1(O)CC(=O)C2=C3C(=O)C4=C(C(=O)C3=C(O)C=C2C1)C(O)=CC=C4; database ids npatlas:NPA030618